Ortholog: vitrin
KEGG ortholog K24506
Symbol: VIT

Functional classification
* KEGG Orthology (KO) > Brite Hierarchies > Protein families: signaling and cellular processes > Domain-containing proteins not elsewhere classified
* Domain-containing proteins not elsewhere classified > Von Willebrand domain-containing proteins > VWA domain-containing proteins

Genes in model organisms
* Homo sapiens (human): VIT
* Mus musculus (house mouse): Vit
* Rattus norvegicus (rat): Vit
* Danio rerio (zebrafish): vit

References
* Mayne R et al. VIT-1: the second member of a new branch of the von Willebrand factor A domain superfamily. Biochem Soc Trans 27:832-5 (1999) doi:10.1042/bst0270832
